RAB14: pathway-derived functional interactions
Reactome functional interaction network. Organism: Homo sapiens.

RAB14 acts on [activation] CALM3, EXOC1, EXOC2, EXOC3, EXOC4, EXOC5, EXOC6, EXOC7, EXOC8, MYO1C, RALA.
RAB14 is acted on by [activation] LNPEP, TBC1D1, TBC1D4.
RAB14 is acted on by [catalysis] DENND6A, DENND6B.
RAB14 is functionally linked, without direction, to [same complex, shared input] RAB4A, RAB5A, RUFY1.
RAB14 is functionally linked, without direction, to [same complex] CHM, CHML, GDI1, GDI2.
RAB14 is functionally linked, without direction, to [same reaction] C2CD5, MYH9, MYO5A, RAB11A, RAC1, RHOQ.